Increase, Hyperplasia (follicular cells)
Key event 740, AOP-Wiki

Level of organisation: Cellular
Cell type: thyroid follicular cell
Component: process hyperplasia (D006965), object thyroid follicular cell (CL:0002258), action increased
Upstream events: Increase, Hypertrophy and proliferation (follicular cell)
Downstream events: Increase, Adenomas/carcinomas (follicular cell)
Taxa (evidence): rat, mouse

Part of:
- Inhibition of iodide pump activity leading to follicular cell adenomas and carcinomas (in rat and mouse) (AOP 110, as key event)
- Inhibition of thyroid peroxidase leading to follicular cell adenomas and carcinomas (in rat and mouse) (AOP 119, as key event)
- Enhanced hepatic clearance of thyroid hormones leading to thyroid follicular cell adenomas and carcinomas in the rat and mouse (AOP 162, as key event)